EC 2.1.2.10: aminomethyltransferase

Reaction catalysed:
- N(6)-[(R)-S(8)-aminomethyldihydrolipoyl]-L-lysyl-[protein] + (6S)-5,6,7,8-tetrahydrofolate = N(6)-[(R)-dihydrolipoyl]-L-lysyl-[protein] + (6R)-5,10-methylene-5,6,7,8-tetrahydrofolate + NH4(+)
Other names: glycine-cleavage system T-protein; glycine synthase; tetrahydrofolate aminomethyltransferase
Comments:
- A component, with EC 1.4.4.2 and EC 1.8.1.4, of the glycine cleavage system, formerly known as glycine synthase.
- The glycine cleavage system is composed of four components that only loosely associate: the P protein (EC 1.4.4.2), the T protein (EC 2.1.2.10), the L protein (EC 1.8.1.4) and the lipoyl-bearing H protein.
Class: Transferases (EC 2.-.-.-) > Transferring one-carbon groups (EC 2.1.-.-) > Hydroxymethyl-, formyl- and related transferases (EC 2.1.2.-)
Rhea reactions: N(6)-[(R)-S(8)-aminomethyldihydrolipoyl]-L-lysyl-[protein] + (6S)-5,6,7,8-tetrahydrofolate = N(6)-[(R)-dihydrolipoyl]-L-lysyl-[protein] + (6R)-5,10-methylene-5,6,7,8-tetrahydrofolate + NH4(+) (RHEA:16945)

Swiss-Prot proteins (334 in 334 organisms):
- Acidobacterium capsulatum (strain ATCC 51196 / DSM 11244 / BCRC 80197 / JCM 7670 / NBRC 15755 / NCIMB 13165 / 161): gcvT (C1F933)
- Aeromonas hydrophila subsp. hydrophila (strain ATCC 7966 / DSM 30187 / BCRC 13018 / CCUG 14551 / JCM 1027 / KCTC 2358 / NCIMB 9240 / NCTC 8049): gcvT (A0KJ03)
- Aeromonas salmonicida (strain A449): gcvT (A4SP35)
- Aeropyrum pernix (strain ATCC 700893 / DSM 11879 / JCM 9820 / NBRC 100138 / K1): gcvT (Q9YBA2)
- Alcanivorax borkumensis (strain ATCC 700651 / DSM 11573 / NCIMB 13689 / SK2): gcvT (Q0VLA6)
- Alkaliphilus metalliredigens (strain QYMF): gcvT (A6TMY6)
- Alkaliphilus oremlandii (strain OhILAs) (Clostridium oremlandii (strain OhILAs)): gcvT (A8MEG4)
- Alteromonas mediterranea (strain DSM 17117 / CIP 110805 / LMG 28347 / Deep ecotype): gcvT (B4RSJ5)
- Anoxybacillus flavithermus (strain DSM 21510 / WK1): gcvT (B7GH71)
- Aquifex aeolicus (strain VF5): gcvT (O67441)
- Arabidopsis thaliana (Mouse-ear cress): GDCST (O65396)
- Bacillus anthracis: gcvT (Q81M06)
- Bacillus anthracis (strain A0248): gcvT (C3P8D5)
- Bacillus anthracis (strain CDC 684 / NRRL 3495): gcvT (C3LKQ4)
- Bacillus cereus (strain 03BB102): gcvT (C1ERV0)
- Bacillus cereus (strain AH187): gcvT (B7HNZ1)
- Bacillus cereus (strain AH820): gcvT (B7JMV1)
- Bacillus cereus (strain ATCC 10987 / NRS 248): gcvT (Q730W1)
- Bacillus cereus (strain ATCC 14579 / DSM 31 / CCUG 7414 / JCM 2152 / NBRC 15305 / NCIMB 9373 / NCTC 2599 / NRRL B-3711): gcvT (Q818M3)
- Bacillus cereus (strain B4264): gcvT (B7HBA0)
- Bacillus cereus (strain G9842): gcvT (B7IXL4)
- Bacillus cereus (strain Q1): gcvT (B9IXL9)
- Bacillus cereus (strain ZK / E33L): gcvT (Q634V6)
- Bacillus cytotoxicus (strain DSM 22905 / CIP 110041 / 391-98 / NVH 391-98): gcvT (A7GSN8)
- Bacillus licheniformis (strain ATCC 14580 / DSM 13 / JCM 2505 / CCUG 7422 / NBRC 12200 / NCIMB 9375 / NCTC 10341 / NRRL NRS-1264 / Gibson 46): gcvT (Q65HF9)
- Bacillus mycoides (strain KBAB4) (Bacillus weihenstephanensis): gcvT (A9VH12)
- Bacillus pumilus (strain SAFR-032): gcvT (A8FF41)
- Bacillus subtilis (strain 168): gcvT (P54378)
- Bacillus thuringiensis (strain Al Hakam): gcvT (A0RIL1)
- Bacillus thuringiensis subsp. konkukian (strain 97-27): gcvT (Q6HDT6)
- Bacillus velezensis (strain DSM 23117 / BGSC 10A6 / LMG 26770 / FZB42) (Bacillus amyloliquefaciens subsp. plantarum): gcvT (A7Z6M4)
- Bacteroides fragilis (strain ATCC 25285 / DSM 2151 / CCUG 4856 / JCM 11019 / LMG 10263 / NCTC 9343 / Onslow / VPI 2553 / EN-2): gcvT (Q5LFT6)
- Bacteroides fragilis (strain YCH46): gcvT (Q64WS3)
- Bacteroides thetaiotaomicron (strain ATCC 29148 / DSM 2079 / JCM 5827 / CCUG 10774 / NCTC 10582 / VPI-5482 / E50): gcvT (Q89YZ6)
- Bdellovibrio bacteriovorus (strain ATCC 15356 / DSM 50701 / NCIMB 9529 / HD100): gcvT (Q6MQ03)
- Bordetella avium (strain 197N): gcvT (Q2KYM2)
- Bordetella bronchiseptica (strain ATCC BAA-588 / NCTC 13252 / RB50) (Alcaligenes bronchisepticus): gcvT (Q7WP31)
- Bordetella parapertussis (strain 12822 / ATCC BAA-587 / NCTC 13253): gcvT (Q7W1C6)
- Bordetella pertussis (strain Tohama I / ATCC BAA-589 / NCTC 13251): gcvT (Q7W0E5)
- Bordetella petrii (strain ATCC BAA-461 / DSM 12804 / CCUG 43448 / CIP 107267 / Se-1111R): gcvT (A9I7L6)
- Bos taurus (Bovine): AMT (P25285)
- Burkholderia ambifaria (strain MC40-6): gcvT (B1YQQ3)
- Burkholderia cenocepacia (strain ATCC BAA-245 / DSM 16553 / LMG 16656 / NCTC 13227 / J2315 / CF5610) (Burkholderia cepacia (strain J2315)): gcvT (B4EF28)
- Burkholderia lata (strain ATCC 17760 / DSM 23089 / LMG 22485 / NCIMB 9086 / R18194 / 383): gcvT (Q39KT9)
- Burkholderia mallei (strain ATCC 23344): gcvT (Q62FM9)
- Burkholderia mallei (strain NCTC 10229): gcvT (A2S6F4)
- Burkholderia mallei (strain NCTC 10247): gcvT (A3MQP5)
- Burkholderia multivorans (strain ATCC 17616 / 249): gcvT (A9ACU5)
- Burkholderia orbicola (strain MC0-3): gcvT (B1JSZ4)
- Burkholderia pseudomallei (strain 1106a): gcvT (A3P0U5)
- Burkholderia pseudomallei (strain 668): gcvT (A3NEZ8)
- Burkholderia pseudomallei (strain K96243): gcvT (Q63PL4)
- Burkholderia vietnamiensis (strain G4 / LMG 22486) (Burkholderia cepacia (strain R1808)): gcvT (A4JA71)
- Caldanaerobacter subterraneus subsp. tengcongensis (strain DSM 15242 / JCM 11007 / NBRC 100824 / MB4) (Thermoanaerobacter tengcongensis): gcvT (Q8RCV9)
- Canis lupus familiaris (Dog) (Canis familiaris): AMT (Q9TSZ7)
- Carboxydothermus hydrogenoformans (strain ATCC BAA-161 / DSM 6008 / Z-2901): gcvT (Q3AET7)
- Cellvibrio japonicus (strain Ueda107) (Pseudomonas fluorescens subsp. cellulosa): gcvT (B3PI82)
- Chlorobaculum parvum (strain DSM 263 / NCIMB 8327) (Chlorobium vibrioforme subsp. thiosulfatophilum): gcvT (B3QLF1)
- Chlorobaculum tepidum (strain ATCC 49652 / DSM 12025 / NBRC 103806 / TLS) (Chlorobium tepidum): gcvT (Q8KBJ9)
- Chlorobium chlorochromatii (strain CaD3): gcvT (Q3AQ17)
- Chlorobium limicola (strain DSM 245 / NBRC 103803 / 6330): gcvT (B3EFX7)
- Chlorobium luteolum (strain DSM 273 / BCRC 81028 / 2530) (Pelodictyon luteolum): gcvT (Q3B5U7)
- Chlorobium phaeobacteroides (strain DSM 266 / SMG 266 / 2430): gcvT (A1BI02)
- Chlorobium phaeovibrioides (strain DSM 265 / 1930) (Prosthecochloris vibrioformis (strain DSM 265)): gcvT (A4SDB4)
- Chloroherpeton thalassium (strain ATCC 35110 / GB-78): gcvT (B3QV24)
- Chromobacterium violaceum (strain ATCC 12472 / DSM 30191 / JCM 1249 / CCUG 213 / NBRC 12614 / NCIMB 9131 / NCTC 9757 / MK): gcvT (Q7NSJ3)
- Citrobacter koseri (strain ATCC BAA-895 / CDC 4225-83 / SGSC4696): gcvT (A8APB4)
- Clostridium botulinum (strain 657 / Type Ba4): gcvT (C3L1M5)
- Clostridium botulinum (strain ATCC 19397 / Type A): gcvT (A7FRV3)
- Clostridium botulinum (strain Kyoto / Type A2): gcvT (C1FTW3)
- Clostridium botulinum (strain Langeland / NCTC 10281 / Type F): gcvT (A7GB83)
- Clostridium botulinum (strain Loch Maree / Type A3): gcvT (B1KWD5)
- Clostridium botulinum (strain Okra / Type B1): gcvT (B1IEV3)
- Colwellia psychrerythraea (strain 34H / ATCC BAA-681) (Vibrio psychroerythus): gcvT (Q486J8)
- Corynebacterium aurimucosum (strain ATCC 700975 / DSM 44827 / CIP 107346 / CN-1) (Corynebacterium nigricans): gcvT (C3PHK3)
- Corynebacterium jeikeium (strain K411): gcvT (Q4JXU5)
- Coxiella burnetii (strain RSA 493 / Nine Mile phase I): gcvT (Q83B06)
- Cronobacter sakazakii (strain ATCC BAA-894) (Enterobacter sakazakii): gcvT (A7MR82)
- Cupriavidus metallidurans (strain ATCC 43123 / DSM 2839 / NBRC 102507 / CH34) (Ralstonia metallidurans): gcvT (Q1LHM4)
- Cupriavidus necator (strain ATCC 17699 / DSM 428 / KCTC 22496 / NCIMB 10442 / H16 / Stanier 337) (Ralstonia eutropha): gcvT (Q0K5P5)
- Cupriavidus pinatubonensis (strain JMP 134 / LMG 1197) (Cupriavidus necator (strain JMP 134)): gcvT (Q46VZ7)
- Cupriavidus taiwanensis (strain DSM 17343 / BCRC 17206 / CCUG 44338 / CIP 107171 / LMG 19424 / R1) (Ralstonia taiwanensis (strain LMG 19424)): gcvT (B3R7J7)
- Cutibacterium acnes (strain DSM 16379 / KPA171202) (Propionibacterium acnes): gcvT (Q6A9R6)
- Dechloromonas aromatica (strain RCB): gcvT (Q47D83)
- Deinococcus deserti (strain DSM 17065 / CIP 109153 / LMG 22923 / VCD115): gcvT (C1D0F7)
- Desulfitobacterium hafniense (strain DSM 10664 / DCB-2): gcvT (B8FT33)
- Desulfitobacterium hafniense (strain Y51): gcvT (Q24TH3)
- Desulforamulus reducens (strain ATCC BAA-1160 / DSM 100696 / MI-1) (Desulfotomaculum reducens): gcvT (A4J2F6)
- Dictyostelium discoideum (Social amoeba): gcvT (Q54DD3)
- Edwardsiella ictaluri (strain 93-146): gcvT (C5BAT2)
- Enterobacter sp. (strain 638): gcvT (A4WE57)
- Erwinia tasmaniensis (strain DSM 17950 / CFBP 7177 / CIP 109463 / NCPPB 4357 / Et1/99): gcvT (B2VF35)
- Escherichia coli (strain 55989 / EAEC): gcvT (B7LF91)
- Escherichia coli (strain ATCC 8739 / DSM 1576 / NBRC 3972 / NCIMB 8545 / WDCM 00012 / Crooks): gcvT (B1IT97)
- Escherichia coli (strain K12 / MC4100 / BW2952): gcvT (C5A0H7)
- Escherichia coli (strain K12): gcvT (P27248)
- Escherichia coli (strain SE11): gcvT (B6I738)
- Escherichia coli (strain SMS-3-5 / SECEC): gcvT (B1LDA5)
- Escherichia coli (strain UTI89 / UPEC): gcvT (Q1R7C6)
- Escherichia coli O127:H6 (strain E2348/69 / EPEC): gcvT (B7UHV3)
- Escherichia coli O139:H28 (strain E24377A / ETEC): gcvT (A7ZR14)
- Escherichia coli O157:H7: gcvT (Q8XD32)
- Escherichia coli O157:H7 (strain EC4115 / EHEC): gcvT (B5YQ97)
- Escherichia coli O17:K52:H18 (strain UMN026 / ExPEC): gcvT (B7N7E8)
- Escherichia coli O45:K1 (strain S88 / ExPEC): gcvT (B7MM91)
- Escherichia coli O6:H1 (strain CFT073 / ATCC 700928 / UPEC): gcvT (Q8FE65)
- Escherichia coli O7:K1 (strain IAI39 / ExPEC): gcvT (B7NHW6)
- Escherichia coli O8 (strain IAI1): gcvT (B7LYG9)
- Escherichia coli O81 (strain ED1a): gcvT (B7MZ57)
- Escherichia coli O9:H4 (strain HS): gcvT (A8A446)
- Escherichia fergusonii (strain ATCC 35469 / DSM 13698 / CCUG 18766 / IAM 14443 / JCM 21226 / LMG 7866 / NBRC 102419 / NCTC 12128 / CDC 0568-73): gcvT (B7LPB9)
- Exiguobacterium artemiae (strain DSM 17290 / CCUG 55495 / CIP 109462 / JCM 13490 / 255-15) (Exiguobacterium sibiricum): gcvT (B1YLN6)
- Flaveria anomala (Yellowtops): GDCST (O49849)
- Flaveria pringlei: GDCST (P49363)
- Flaveria trinervia (Clustered yellowtops) (Oedera trinervia): GDCST (O23936)
- Flavobacterium psychrophilum (strain ATCC 49511 / DSM 21280 / CIP 103535 / JIP02/86): gcvT (A6GXW3)
- Francisella philomiragia subsp. philomiragia (strain ATCC 25017 / CCUG 19701 / FSC 153 / O#319-036): gcvT (B0TZJ8)
- Francisella tularensis subsp. holarctica (strain FTNF002-00 / FTA): gcvT (A7NAH6)
- Francisella tularensis subsp. holarctica (strain LVS): gcvT (Q2A4V3)
- Francisella tularensis subsp. holarctica (strain OSU18): gcvT (Q0BN73)
- Francisella tularensis subsp. mediasiatica (strain FSC147): gcvT (B2SFM1)
- Francisella tularensis subsp. novicida (strain ATCC 15482 / CCUG 33449 / U112): gcvT (A0Q585)
- Francisella tularensis subsp. tularensis (strain FSC 198): gcvT (Q14J42)
- Francisella tularensis subsp. tularensis (strain SCHU S4 / Schu 4): gcvT (Q5NHP0)
- Francisella tularensis subsp. tularensis (strain WY96-3418): gcvT (A4IZK8)
- Frankia alni (strain DSM 45986 / CECT 9034 / ACN14a): gcvT (Q0RFF6)
- Gallus gallus (Chicken): AMT (P28337)
- Geobacillus kaustophilus (strain HTA426): gcvT (Q5KX76)
- Geobacillus sp. (strain WCH70): gcvT (C5D4A2)
- Geobacillus thermodenitrificans (strain NG80-2): gcvT (A4IQV5)
- Gloeobacter violaceus (strain ATCC 29082 / PCC 7421): gcvT (Q7NFJ5)
- Halalkalibacterium halodurans (strain ATCC BAA-125 / DSM 18197 / FERM 7344 / JCM 9153 / C-125) (Bacillus halodurans): gcvT (Q9K934)
- Haloarcula marismortui (strain ATCC 43049 / DSM 3752 / JCM 8966 / VKM B-1809) (Halobacterium marismortui): gcvT (Q5V230)
- Halobacterium salinarum (strain ATCC 29341 / DSM 671 / R1): gcvT (B0R5Y8)
- Halobacterium salinarum (strain ATCC 700922 / JCM 11081 / NRC-1) (Halobacterium halobium): gcvT (Q9HPJ7)
- Halorhodospira halophila (strain DSM 244 / SL1) (Ectothiorhodospira halophila (strain DSM 244 / SL1)): gcvT (A1WWA3)
- Halothermothrix orenii (strain H 168 / OCM 544 / DSM 9562): gcvT (B8D1D7)
- Herpetosiphon aurantiacus (strain ATCC 23779 / DSM 785 / 114-95): gcvT (A9B2Q5)
- Homo sapiens (Human): AMT (P48728)
- Idiomarina loihiensis (strain ATCC BAA-735 / DSM 15497 / L2-TR): gcvT (Q5QVA8)
- Klebsiella pneumoniae subsp. pneumoniae (strain ATCC 700721 / MGH 78578): gcvT (A6TDR7)
- Koribacter versatilis (strain Ellin345): gcvT (Q1INT8)
- Legionella pneumophila (strain Corby): gcvT (A5I9T7)
- Legionella pneumophila (strain Lens): gcvT (Q5X0A4)
- Legionella pneumophila (strain Paris): gcvT (Q5X8W1)
- Legionella pneumophila subsp. pneumophila (strain Philadelphia 1 / ATCC 33152 / DSM 7513): gcvT (Q5ZZ93)
- Leptospira biflexa serovar Patoc (strain Patoc 1 / ATCC 23582 / Paris): gcvT (B0SQA1)
- Leptospira biflexa serovar Patoc (strain Patoc 1 / Ames): gcvT (B0SGN8)
- Leptospira borgpetersenii serovar Hardjo-bovis (strain JB197): gcvT (Q04PM9)
- Leptospira borgpetersenii serovar Hardjo-bovis (strain L550): gcvT (Q055P6)
- Leptospira interrogans serogroup Icterohaemorrhagiae serovar Lai (strain 56601): gcvT (Q8F935)
- Leptospira interrogans serogroup Icterohaemorrhagiae serovar copenhageni (strain Fiocruz L1-130): gcvT (Q72VI6)
- Listeria innocua serovar 6a (strain ATCC BAA-680 / CLIP 11262): gcvT (Q92C06)
- Listeria monocytogenes serotype 4a (strain HCC23): gcvT (B8DFY0)
- Listeria monocytogenes serotype 4b (strain CLIP80459): gcvT (C1L2Q4)
- Listeria monocytogenes serotype 4b (strain F2365): gcvT (Q71ZX4)
- Listeria monocytogenes serovar 1/2a (strain ATCC BAA-679 / EGD-e): gcvT (Q8Y7D5)
- Listeria welshimeri serovar 6b (strain ATCC 35897 / DSM 20650 / CCUG 15529 / CIP 8149 / NCTC 11857 / SLCC 5334 / V8): gcvT (A0AIE9)
- Lysinibacillus sphaericus (strain C3-41): gcvT (B1HSN7)
- Mesembryanthemum crystallinum (Common ice plant) (Cryophytum crystallinum): GDCST (P93256)
- Methylococcus capsulatus (strain ATCC 33009 / NCIMB 11132 / Bath): gcvT (Q60BW3)
- Moorella thermoacetica (strain ATCC 39073 / JCM 9320): gcvT (Q2RH46)
- Mus musculus (Mouse): Amt (Q8CFA2)
- Mycobacterium avium (strain 104): gcvT (A0QEZ6)
- Mycobacterium bovis (strain ATCC BAA-935 / AF2122/97): gcvT (P64221)
- Mycobacterium leprae (strain Br4923): gcvT (B8ZQK6)
- Mycobacterium leprae (strain TN): gcvT (O32955)
- Mycobacterium tuberculosis (strain ATCC 25618 / H37Rv): gcvT (P9WN51)
- Mycobacterium tuberculosis (strain CDC 1551 / Oshkosh): gcvT (P9WN50)
- Mycobacterium ulcerans (strain Agy99): gcvT (A0PTP8)
- Mycolicibacterium paratuberculosis (strain ATCC BAA-968 / K-10) (Mycobacterium paratuberculosis): gcvT (Q73YK4)
- Natranaerobius thermophilus (strain ATCC BAA-1301 / DSM 18059 / JW/NM-WN-LF): gcvT (B2A2T4)
- Natronomonas pharaonis (strain ATCC 35678 / DSM 2160 / CIP 103997 / JCM 8858 / NBRC 14720 / NCIMB 2260 / Gabara) (Halobacterium pharaonis): gcvT (Q3IN28)
- Neisseria meningitidis serogroup A / serotype 4A (strain DSM 15465 / Z2491): gcvT (Q9JVP2)
- Neisseria meningitidis serogroup B (strain ATCC BAA-335 / MC58): gcvT (Q9K0L8)
- Nitrosococcus oceani (strain ATCC 19707 / BCRC 17464 / JCM 30415 / NCIMB 11848 / C-107): gcvT (Q3JDS3)
- Nitrosomonas europaea (strain ATCC 19718 / CIP 103999 / KCTC 2705 / NBRC 14298): gcvT (Q82WQ6)
- Nitrosomonas eutropha (strain DSM 101675 / C91 / Nm57): gcvT (Q0AEP7)
- Nocardia farcinica (strain IFM 10152): gcvT (Q5YZ49)
- Nostoc sp. (strain PCC 7120 / SAG 25.82 / UTEX 2576): gcvT (Q8YNF7)
- Oceanobacillus iheyensis (strain DSM 14371 / CIP 107618 / JCM 11309 / KCTC 3954 / HTE831): gcvT (Q8CXD9)
- Parabacteroides distasonis (strain ATCC 8503 / DSM 20701 / CIP 104284 / JCM 5825 / NCTC 11152): gcvT (A6L8T3)
- Paraburkholderia phymatum (strain DSM 17167 / CIP 108236 / LMG 21445 / STM815) (Burkholderia phymatum): gcvT (B2JJ71)
- Parafrankia sp. (strain EAN1pec): gcvT (A8LFB7)
- Parasynechococcus marenigrum (strain WH8102): gcvT (Q7TTS1)
- Pectobacterium atrosepticum (strain SCRI 1043 / ATCC BAA-672) (Erwinia carotovora subsp. atroseptica): gcvT (Q6D976)
- Pectobacterium carotovorum subsp. carotovorum (strain PC1): gcvT (C6D8W9)
- Pelodictyon phaeoclathratiforme (strain DSM 5477 / BU-1): gcvT (B4SED4)
- Phocaeicola vulgatus (strain ATCC 8482 / DSM 1447 / JCM 5826 / CCUG 4940 / NBRC 14291 / NCTC 11154) (Bacteroides vulgatus): gcvT (A6L6X5)
- Photorhabdus laumondii subsp. laumondii (strain DSM 15139 / CIP 105565 / TT01) (Photorhabdus luminescens subsp. laumondii): gcvT (Q7N197)
- Picosynechococcus sp. (strain ATCC 27264 / PCC 7002 / PR-6) (Agmenellum quadruplicatum): gcvT (B1XP99)
- Pisum sativum (Garden pea) (Lathyrus oleraceus): GDCST (P49364)
- Porphyromonas gingivalis (strain ATCC 33277 / DSM 20709 / CIP 103683 / JCM 12257 / NCTC 11834 / 2561): gcvT (B2RI74)
- Porphyromonas gingivalis (strain ATCC BAA-308 / W83): gcvT (Q7MUG4)
- Prochlorococcus marinus (strain AS9601): gcvT (A2BTR9)
- Prochlorococcus marinus (strain MIT 9215): gcvT (A8G7J2)
- Prochlorococcus marinus (strain MIT 9301): gcvT (A3PFH6)
- Prochlorococcus marinus (strain MIT 9303): gcvT (A2CDX3)
- Prochlorococcus marinus (strain MIT 9313): gcvT (Q7TUI6)
- Prochlorococcus marinus (strain MIT 9515): gcvT (A2BZ74)
- Prochlorococcus marinus (strain NATL1A): gcvT (A2C5F7)
- Prochlorococcus marinus (strain NATL2A): gcvT (Q46I99)
- Prochlorococcus marinus (strain SARG / CCMP1375 / SS120): gcvT (Q7V9I2)
- Prochlorococcus marinus subsp. pastoris (strain CCMP1986 / NIES-2087 / MED4): gcvT (Q7TU18)
- Prosthecochloris aestuarii (strain DSM 271 / SK 413): gcvT (B4S437)
- Proteus mirabilis (strain HI4320): gcvT (B4F0N9)
- Pseudoalteromonas atlantica (strain T6c / ATCC BAA-1087): gcvT (Q15PU4)
- Pseudoalteromonas translucida (strain TAC 125): gcvT (Q3IFV9)
- Pseudomonas aeruginosa (strain ATCC 15692 / DSM 22644 / CIP 104116 / JCM 14847 / LMG 12228 / 1C / PRS 101 / PAO1): gcvT (Q9HTX5)
- Pseudomonas putida (strain ATCC 47054 / DSM 6125 / CFBP 8728 / NCIMB 11950 / KT2440): gcvT (Q88CI7)
- Pseudomonas syringae pv. tomato (strain ATCC BAA-871 / DC3000): gcvT (Q88AS0)
- Pseudothermotoga lettingae (strain ATCC BAA-301 / DSM 14385 / NBRC 107922 / TMO) (Thermotoga lettingae): gcvT (A8F8M9)
- Pyrococcus abyssi (strain GE5 / Orsay): gcvT (Q9UZP8)
- Pyrococcus furiosus (strain ATCC 43587 / DSM 3638 / JCM 8422 / Vc1): gcvT (Q8U185)
- Pyrococcus horikoshii (strain ATCC 700860 / DSM 12428 / JCM 9974 / NBRC 100139 / OT-3): gcvT (O58888)
- Ralstonia nicotianae (strain ATCC BAA-1114 / GMI1000) (Ralstonia solanacearum): gcvT (Q8XUA0)
- Ralstonia pickettii (strain 12J): gcvT (B2UG80)
- Rippkaea orientalis (strain PCC 8801 / RF-1) (Cyanothece sp. (strain PCC 8801)): gcvT (B7K468)
- Rubrobacter xylanophilus (strain DSM 9941 / JCM 11954 / NBRC 16129 / PRD-1): gcvT (Q1AR89)
- Saccharomyces cerevisiae (strain ATCC 204508 / S288c) (Baker's yeast): GCV1 (P48015)
- Saccharophagus degradans (strain 2-40 / ATCC 43961 / DSM 17024): gcvT (Q21NX7)
- Saccharopolyspora erythraea (strain ATCC 11635 / DSM 40517 / JCM 4748 / NBRC 13426 / NCIMB 8594 / NRRL 2338): gcvT (A4FLG1)
- Salmonella agona (strain SL483): gcvT (B5F5I0)
- Salmonella arizonae (strain ATCC BAA-731 / CDC346-86 / RSK2980): gcvT (A9MRH0)
- Salmonella choleraesuis (strain SC-B67): gcvT (Q57K60)
- Salmonella dublin (strain CT_02021853): gcvT (B5FUG8)
- Salmonella enteritidis PT4 (strain P125109): gcvT (B5QXI2)
- Salmonella gallinarum (strain 287/91 / NCTC 13346): gcvT (B5RE16)
- Salmonella heidelberg (strain SL476): gcvT (B4TGX5)
- Salmonella newport (strain SL254): gcvT (B4T550)
- Salmonella paratyphi A (strain AKU_12601): gcvT (B5BFM0)
- Salmonella paratyphi A (strain ATCC 9150 / SARB42): gcvT (Q5PJG4)
- Salmonella paratyphi B (strain ATCC BAA-1250 / SPB7): gcvT (A9N3N3)
- Salmonella paratyphi C (strain RKS4594): gcvT (C0PY28)
- Salmonella schwarzengrund (strain CVM19633): gcvT (B4TV24)
- Salmonella typhi: gcvT (P64223)
- Salmonella typhimurium (strain LT2 / SGSC1412 / ATCC 700720): gcvT (P64222)
- Schizosaccharomyces pombe (strain 972 / ATCC 24843) (Fission yeast): gcv1 (O14110)
- Serratia proteamaculans (strain 568): gcvT (A8GIS1)
- Shewanella amazonensis (strain ATCC BAA-1098 / SB2B): gcvT (A1S967)
- Shewanella baltica (strain OS155 / ATCC BAA-1091): gcvT (A3D083)
- Shewanella baltica (strain OS185): gcvT (A6WSL3)
- Shewanella baltica (strain OS195): gcvT (A9L332)
- Shewanella baltica (strain OS223): gcvT (B8EB47)
- Shewanella denitrificans (strain OS217 / ATCC BAA-1090 / DSM 15013): gcvT (Q12R04)
- Shewanella frigidimarina (strain NCIMB 400): gcvT (Q07YC7)
- Shewanella halifaxensis (strain HAW-EB4): gcvT (B0TSG7)
- Shewanella loihica (strain ATCC BAA-1088 / PV-4): gcvT (A3QHI2)
- Shewanella oneidensis (strain ATCC 700550 / JCM 31522 / CIP 106686 / LMG 19005 / NCIMB 14063 / MR-1): gcvT (Q8EIQ8)
- Shewanella pealeana (strain ATCC 700345 / ANG-SQ1): gcvT (A8H7T1)
- Shewanella piezotolerans (strain WP3 / JCM 13877): gcvT (B8CK16)
- Shewanella putrefaciens (strain CN-32 / ATCC BAA-453): gcvT (A4YAE0)
- Shewanella sediminis (strain HAW-EB3): gcvT (A8FZK6)
- Shewanella sp. (strain ANA-3): gcvT (A0L105)
- Shewanella sp. (strain MR-4): gcvT (Q0HEX0)
- Shewanella sp. (strain MR-7): gcvT (Q0HZ30)
- Shewanella sp. (strain W3-18-1): gcvT (A1RFY6)
- Shewanella woodyi (strain ATCC 51908 / MS32): gcvT (B1KG89)
- Shigella boydii serotype 18 (strain CDC 3083-94 / BS512): gcvT (B2U0S2)
- Shigella boydii serotype 4 (strain Sb227): gcvT (Q31WG6)
- Shigella dysenteriae serotype 1 (strain Sd197): gcvT (Q32BW7)
- Shigella flexneri: gcvT (Q83JU1)
- Shigella flexneri serotype 5b (strain 8401): gcvT (Q0T0Z3)
- Shigella sonnei (strain Ss046): gcvT (Q3YXW5)
- Shouchella clausii (strain KSM-K16) (Alkalihalobacillus clausii): gcvT (Q5WF30)
- Sodalis glossinidius (strain morsitans): gcvT (Q2NRE8)
- Solanum tuberosum (Potato): GDCST (P54260)
- Staphylococcus aureus (strain COL): gcvT (Q5HFM2)
- Staphylococcus aureus (strain JH1): gcvT (A6U208)
- Staphylococcus aureus (strain JH9): gcvT (A5IT65)
- Staphylococcus aureus (strain MRSA252): gcvT (Q6GGG2)
- Staphylococcus aureus (strain MSSA476): gcvT (Q6G929)
- Staphylococcus aureus (strain MW2): gcvT (P64226)
- Staphylococcus aureus (strain Mu3 / ATCC 700698): gcvT (A7X2S3)
- Staphylococcus aureus (strain Mu50 / ATCC 700699): gcvT (P64224)
- Staphylococcus aureus (strain N315): gcvT (P64225)
- Staphylococcus aureus (strain NCTC 8325 / PS 47): gcvT (Q2FY33)
- Staphylococcus aureus (strain Newman): gcvT (A6QH81)
- Staphylococcus aureus (strain USA300 / TCH1516): gcvT (A8Z476)
- Staphylococcus aureus (strain USA300): gcvT (Q2FGI5)
- Staphylococcus aureus (strain bovine RF122 / ET3-1): gcvT (Q2YSZ2)
- Staphylococcus carnosus (strain TM300): gcvT (B9DNN7)
- Staphylococcus epidermidis (strain ATCC 12228 / FDA PCI 1200): gcvT (Q8CSF4)
- Staphylococcus epidermidis (strain ATCC 35984 / DSM 28319 / BCRC 17069 / CCUG 31568 / BM 3577 / RP62A): gcvT (Q5HP12)
- Staphylococcus haemolyticus (strain JCSC1435): gcvT (Q4L6N7)
- Staphylococcus saprophyticus subsp. saprophyticus (strain ATCC 15305 / DSM 20229 / NCIMB 8711 / NCTC 7292 / S-41): gcvT (Q49XY1)
- Stenotrophomonas maltophilia (strain K279a): gcvT (B2FR21)
- Stenotrophomonas maltophilia (strain R551-3): gcvT (B4SSE0)
- Streptomyces avermitilis (strain ATCC 31267 / DSM 46492 / JCM 5070 / NBRC 14893 / NCIMB 12804 / NRRL 8165 / MA-4680): gcvT (Q82JI2)
- Streptomyces coelicolor (strain ATCC BAA-471 / A3(2) / M145): gcvT (O86567)
- Symbiobacterium thermophilum (strain DSM 24528 / JCM 14929 / IAM 14863 / T): gcvT (Q67N36)
- Synechococcus elongatus (strain ATCC 33912 / PCC 7942 / FACHB-805) (Anacystis nidulans R2): gcvT (Q31KT1)
- Synechococcus sp. (strain ATCC 27144 / PCC 6301 / SAUG 1402/1) (Anacystis nidulans): gcvT (Q5N136)
- Synechococcus sp. (strain CC9311): gcvT (Q0I682)
- Synechococcus sp. (strain CC9902): gcvT (Q3AVT0)
- Synechococcus sp. (strain RCC307): gcvT (A5GWT1)
- Synechococcus sp. (strain WH7803): gcvT (A5GPL8)
- Synechocystis sp. (strain ATCC 27184 / PCC 6803 / Kazusa): gcvT (P54261)
- Teredinibacter turnerae (strain ATCC 39867 / T7901): gcvT (C5BM95)
- Thermoanaerobacter pseudethanolicus (strain ATCC 33223 / 39E) (Clostridium thermohydrosulfuricum): gcvT (B0KD95)
- Thermoanaerobacter sp. (strain X514): gcvT (B0K242)
- Thermococcus gammatolerans (strain DSM 15229 / JCM 11827 / EJ3): gcvT (C5A3P0)
- Thermococcus kodakarensis (strain ATCC BAA-918 / JCM 12380 / KOD1) (Pyrococcus kodakaraensis (strain KOD1)): gcvT (Q5JDG3)
- Thermococcus onnurineus (strain NA1): gcvT (B6YY21)
- Thermosipho melanesiensis (strain DSM 12029 / CIP 104789 / BI429): gcvT (A6LP67)
- Thermosynechococcus vestitus (strain NIES-2133 / IAM M-273 / BP-1): gcvT (Q8DKV6)
- Thermotoga maritima (strain ATCC 43589 / DSM 3109 / JCM 10099 / NBRC 100826 / MSB8): gcvT (Q9WY54)
- Thermotoga neapolitana (strain ATCC 49049 / DSM 4359 / NBRC 107923 / NS-E): gcvT (B9K6R7)
- Thermotoga petrophila (strain ATCC BAA-488 / DSM 13995 / JCM 10881 / RKU-1): gcvT (A5IKL0)
- Thermotoga sp. (strain RQ2): gcvT (B1L9U1)
- Thermus thermophilus (strain ATCC 27634 / DSM 579 / HB8): gcvT (Q5SKX0)
- Thermus thermophilus (strain ATCC BAA-163 / DSM 7039 / HB27): gcvT (Q72LB1)
- Thioalkalivibrio sulfidiphilus (strain HL-EbGR7): gcvT (B8GNE2)
- Xanthomonas campestris pv. campestris (strain 8004): gcvT (Q4UXC2)
- Xanthomonas campestris pv. campestris (strain ATCC 33913 / DSM 3586 / NCPPB 528 / LMG 568 / P 25): gcvT (Q8P6T8)
- Xanthomonas citri pv. citri (strain 306): gcvT (Q8PI37)
- Xanthomonas euvesicatoria pv. vesicatoria (strain 85-10) (Xanthomonas campestris pv. vesicatoria): gcvT (Q3BQN6)
- Xanthomonas oryzae pv. oryzae (strain KACC10331 / KXO85): gcvT (Q5H1X3)
- Xanthomonas oryzae pv. oryzae (strain MAFF 311018): gcvT (Q2P4S5)
- Xanthomonas oryzae pv. oryzae (strain PXO99A): gcvT (B2SSQ1)
- Xylella fastidiosa (strain 9a5c): gcvT (Q9PGW5)
- Xylella fastidiosa (strain M12): gcvT (B0U270)
- Xylella fastidiosa (strain M23): gcvT (B2I6Q1)
- Xylella fastidiosa (strain Temecula1 / ATCC 700964): gcvT (Q87EZ6)
- Yersinia enterocolitica serotype O:8 / biotype 1B (strain NCTC 13174 / 8081): gcvT (A1JPN6)
- Yersinia pestis: gcvT (Q8ZHI6)
- Yersinia pestis (strain Pestoides F): gcvT (A4TIA5)
- Yersinia pestis bv. Antiqua (strain Angola): gcvT (A9R4K6)
- Yersinia pestis bv. Antiqua (strain Antiqua): gcvT (Q1CB44)
- Yersinia pestis bv. Antiqua (strain Nepal516): gcvT (Q1CEZ7)
- Yersinia pseudotuberculosis serotype I (strain IP32953): gcvT (Q666R5)
- Yersinia pseudotuberculosis serotype IB (strain PB1/+): gcvT (B2K0Q5)
- Yersinia pseudotuberculosis serotype O:1b (strain IP 31758): gcvT (A7FF19)
- Yersinia pseudotuberculosis serotype O:3 (strain YPIII): gcvT (B1JNS6)
